Urea cycle in Homo sapiens
Subsystem of Swainston2016 - Reconstruction of human metabolic network (Recon 2.2) (BioModels MODEL1603150001), a genome-scale metabolic model of Homo sapiens. It holds 68 reactions and 25 genes.

reaction | equation | compartment | EC | gene rule | PMID
ACODA: acetylornithine deacetylase | H2O + N(2)-acetyl-L-ornithine -> acetate + ornithine | cytoplasm | 3.5.1.16 | ACY1 [HGNC:177] | 2006156
RE2644C: RE2644 | H2O + N-acetyl-L-asparagine <-> acetate + L-asparagine | cytoplasm | 3.5.1.15 | ACY3 [HGNC:24104] | 10837925, 8252036
GLYAMDTRc: glycine amidinotransferase (c) | glycine + L-argininium(1+) <-> ornithine + guanidinoacetic acid | cytoplasm | 2.1.4.1 | GATM [HGNC:4175] | 8547310
GACMTRc: guanidinoacetate N-methyltransferase (c) | S-adenosyl-L-methionine + guanidinoacetic acid <-> H+ + S-adenosyl-L-homocysteine + creatine | cytoplasm | 2.1.1.2 | GAMT [HGNC:4136] | 2001229
CKc: ATP Creatine kinase (c) | ATP(4-) + creatine <-> ADP(3-) + N-phosphocreatinate(2-) + H+ | cytoplasm | 2.7.3.2 | (CKB [HGNC:1991] and CKM [HGNC:1994]) or CKB [HGNC:1991] or CKM [HGNC:1994] | 2883200, 3034271
CRTNsyn: Creatinine synthase | N-phosphocreatinate(2-) -> phosphate + creatinine | cytoplasm | - | - | -
CREATtmdiffir: Creatine transport to/from mitochondria via diffusion | creatine [cytoplasm] -> creatine [mitochondrion] | several | - | - | 14977199, 3896131
CK: ATP Creatine kinase | ATP(4-) + creatine <-> ADP(3-) + N-phosphocreatinate(2-) + H+ | mitochondrion | 2.7.3.2 | CKMT1B [HGNC:1995] or CKMT2 [HGNC:1996] or CKMT1A [HGNC:31736] | 1917943, 2914937
PCREATtmdiffir: Phosphocreatine transport to/from mitochondria via diffusion | N-phosphocreatinate(2-) [mitochondrion] -> N-phosphocreatinate(2-) [cytoplasm] | several | - | - | 14977199, 3896131
ORNDC: Ornithine Decarboxylase | H+ + ornithine -> CO2 + 1,4-butanediammonium | cytoplasm | 4.1.1.17 | ODC1 [HGNC:8109] | 2317811
SPMS: spermidine synthase | S-adenosylmethioninaminium + 1,4-butanediammonium -> H+ + 5'-S-methyl-5'-thioadenosine + spermidine(3+) | cytoplasm | 2.5.1.16 | SRM [HGNC:11296] | 2069720, 8343131
SPRMS: spermine synthase | S-adenosylmethioninaminium + spermidine(3+) -> H+ + spermine(4+) + 5'-S-methyl-5'-thioadenosine | cytoplasm | 2.5.1.22 | SMS [HGNC:11123] or SRM [HGNC:11296] | 7546290
RE0688C: RE0688 | H2O + dioxygen + spermine(4+) -> hydrogen peroxide + ammonium + spermine monoaldehyde | cytoplasm | 1.4.3.6 | AOC3 [HGNC:550] | 10047787, 7040832
RE0827C: RE0827 | H2O + dioxygen + spermine monoaldehyde -> hydrogen peroxide + ammonium + spermine dialdehyde | cytoplasm | 1.4.3.6 | AOC3 [HGNC:550] | 10047787, 7040832
RE2335C: RE2335 | H2O + NAD(1-) + spermine monoaldehyde <-> 2 H+ + NADH(2-) + spermic acid 1 | cytoplasm | - | - | 10047787, 7040832
RE1897C: RE1897 | NAD(1-) + spermidine(3+) <-> H+ + NADH(2-) + N-[(E)-4-ammoniobutylidene]propane-1,3-diaminium | cytoplasm | 2.5.1.46 | - | 9188485
RE1898C: RE1898 | N-[(E)-4-ammoniobutylidene]propane-1,3-diaminium <-> trimethylenediaminium + 1-pyrrolinium | cytoplasm | 2.5.1.46 | - | 9188485
RE1899C: RE1899 | L-lysinium(1+) + spermidine(3+) <-> trimethylenediaminium + deoxyhypusine | cytoplasm | 2.5.1.46 | - | 9188485
RE0691C: RE0691 | 4-ammoniobutanal <-> H2O + 1-pyrrolinium | cytoplasm | 2.6.1.82 | - | 10047787, 7040832
RE2333C: RE2333 | H2O + NAD(1-) + spermidine monoaldehyde 1 <-> 2 H+ + NADH(2-) + putreanine | cytoplasm | - | - | 10047787, 7040832
RE2334C: RE2334 | H2O + NAD(1-) + N-(3-aminopropyl)-4-aminobutanal <-> 2 H+ + NADH(2-) + isoputreanine | cytoplasm | - | - | 10047787, 7040832
RE0689C: RE0689 | H2O + dioxygen + spermidine(3+) -> hydrogen peroxide + ammonium + N-(3-aminopropyl)-4-aminobutanal | cytoplasm | 1.4.3.6 | AOC3 [HGNC:550] | 10047787, 7040832
RE0690C: RE0690 | H2O + dioxygen + N-(3-aminopropyl)-4-aminobutanal -> hydrogen peroxide + ammonium + spermidine dialdehyde | cytoplasm | 1.4.3.6 | AOC3 [HGNC:550] | 10047787, 7040832
RE0828C: RE0828 | H2O + dioxygen + spermidine(3+) -> hydrogen peroxide + ammonium + spermidine monoaldehyde 1 | cytoplasm | 1.4.3.6 | AOC3 [HGNC:550] | 10047787, 7040832
RE3367C: RE3367 | H2O + dioxygen + spermidine monoaldehyde 1 -> hydrogen peroxide + ammonium + spermidine dialdehyde | cytoplasm | 1.4.3.6 | AOC3 [HGNC:550] | 10047787, 7040832
RE1234C: RE1234 | acetyl-CoA(4-) + spermidine(3+) <-> H+ + coenzyme A(4-) + N(1)-acetylspermidinium(2+) | cytoplasm | 2.3.1.57 | - | 10978316
RE1236C: RE1236 | acetyl-CoA(4-) + N(1)-acetylspermidinium(2+) <-> H+ + coenzyme A(4-) + N1,N8-diacetylspermidine | cytoplasm | - | - | -
RE1235C: RE1235 | acetyl-CoA(4-) + spermidine(3+) <-> H+ + coenzyme A(4-) + N(8)-acetylspermidinium(2+) | cytoplasm | - | - | -
RE1240C: RE1240 | acetyl-CoA(4-) + N(1)-acetylsperminium(3+) <-> H+ + coenzyme A(4-) + N(1),N(12)-diacetylsperminium(2+) | cytoplasm | - | - | -
RE1538C: RE1538 | H2O + dioxygen + N(1),N(12)-diacetylsperminium(2+) -> hydrogen peroxide + N(1)-acetylspermidinium(2+) + 3-acetamidopropanal | cytoplasm | 1.5.3.11 | - | 11454677, 9359869
RE1537C: RE1537 | H2O + dioxygen + N(1)-acetylspermidinium(2+) -> hydrogen peroxide + 1,4-butanediammonium + 3-acetamidopropanal | cytoplasm | 1.5.3.11 | - | 11454677, 9359869
AGPRim: N-acetyl-g-glutamyl-phosphate reductase, irreversible, mitochondrial | H+ + NADPH(4-) + N-acetyl-L-gamma-glutamyl phosphate(3-) -> NADP(3-) + phosphate + 2-acetamido-5-oxopentanoate | mitochondrion | 1.2.1.38 | ALDH18A1 [HGNC:9722] | -
ARGN: arginase | H2O + L-argininium(1+) -> ornithine + Urea | cytoplasm | 3.5.3.1 | ARG1 [HGNC:663] or ARG2 [HGNC:664] | 1008818
UREAtm: Urea transport via diffusion | Urea [cytoplasm] <-> Urea [mitochondrion] | several | - | AQP9 [HGNC:643] | 12096044, 16126913, 9733774
ARGNm: arginase (m) | H2O + L-argininium(1+) -> Urea + ornithine | mitochondrion | 3.5.3.1 | ARG2 [HGNC:664] | 9144563
OCBTm: ornithine carbamoyltransferase, irreversible | ornithine + carbamoyl phosphate(2-) -> H+ + phosphate + L-citrulline | mitochondrion | 2.1.3.3 | OTC [HGNC:8512] | 12538786, 6372096
ORNTArm: ornithine transaminase reversible (m) | 2-oxoglutarate(2-) + ornithine <-> L-glutamate(1-) + L-glutamic 5-semialdehyde | mitochondrion | 2.6.1.13 | OAT [HGNC:8091] | 9514741
r0074: L-Glutamate 5-semialdehyde:NAD+ oxidoreductase Arginine and proline metabolism EC:1.5.1.12 | H2O + NAD(1-) + L-glutamic 5-semialdehyde <-> 2 H+ + NADH(2-) + L-glutamate(1-) | mitochondrion | 1.5.1.12 | ALDH4A1 [HGNC:406] | 1286669, 2211729
ACGSm: N-acteylglutamate synthase, mitochondrial | L-glutamate(1-) + acetyl-CoA(4-) -> H+ + coenzyme A(4-) + N-acetyl-L-glutamate(2-) | mitochondrion | 2.3.1.1 | NAGS [HGNC:17996] | 12459178
RE2032M: RE2032 | acetyl-CoA(4-) + L-asparagine <-> H+ + coenzyme A(4-) + N-acetyl-L-asparagine | mitochondrion | 2.3.1.1 | - | 12459178, 12594532
GLU5Km: glutamate 5-kinase (m) | L-glutamate(1-) + ATP(4-) -> ADP(3-) + L-gamma-glutamyl phosphate(2-) | mitochondrion | 2.7.2.11 | ALDH18A1 [HGNC:9722] | 10037775
G5SDym: glutamate-5-semialdehyde dehydrogenase (m) | H+ + NADPH(4-) + L-gamma-glutamyl phosphate(2-) -> NADP(3-) + phosphate + L-glutamic 5-semialdehyde | mitochondrion | 1.2.1.41 | ALDH18A1 [HGNC:9722] | 10037775
SARDHm: Sarcosine dehydrogenase (m) | FAD + sarcosine + (6S)-5,6,7,8-tetrahydrofolate(2-) -> FADH2(2-) + glycine + (6R)-5,10-methylenetetrahydrofolate(2-) | mitochondrion | 1.5.99.2 | SARDH [HGNC:10536] | 10444331
r0034: Carbon-dioxide:ammonia ligase (ADP-forming,carbamate-phosphorylating) Urea cycle and metabolism of amino groups / Nitrogen metabolism EC:6.3.4.16 | H2O + CO2 + 2 ATP(4-) + ammonium -> 3 H+ + 2 ADP(3-) + phosphate + carbamoyl phosphate(2-) | mitochondrion | 6.3.4.16 | - | 15897806, 175068, 2893372, 3886433, 4347313, 7248316
r0156: L-Glutamine:pyruvate aminotransferase Glutamate metabolism EC:2.6.1.15 | pyruvate + L-glutamine -> L-alanine + 2-oxoglutaramate | cytoplasm | 2.6.1.15 | - | 12850267, 1296212, 3003500, 4762917, 4797019, 4822504, 5059882
r0085: 2-Oxoglutaramate amidohydrolase Glutamate metabolism EC:3.5.1.3 | H2O + 2-oxoglutaramate -> ammonium + 2-oxoglutarate(2-) | cytoplasm | 3.5.1.3 | NIT2 [HGNC:29878] | 3003502, 319948, 4436326, 5114531, 894284
RE2034C: RE2034 | 2-oxoglutarate(2-) + L-alpha-aminobutyric acid <-> 2-oxobutanoate + L-glutamate(1-) | cytoplasm | 2.6.1.2 | - | 6820415
r0157: L-Glutamine:pyruvate aminotransferase Glutamate metabolism EC:2.6.1.15 | pyruvate + L-glutamine -> L-alanine + 2-oxoglutaramate | mitochondrion | 2.6.1.15 | - | 12850267, 1296212, 3003500, 4762917, 4797019, 4822504, 5059882
r0086: 2-Oxoglutaramate amidohydrolase Glutamate metabolism EC:3.5.1.3 | H2O + 2-oxoglutaramate -> 2-oxoglutarate(2-) + ammonium | mitochondrion | 3.5.1.3 | NIT2 [HGNC:29878] | 3003502, 319948, 4436326, 5114531, 894284
RE0688E: RE0688 | H2O + spermine(4+) + dioxygen -> ammonium + hydrogen peroxide + spermine monoaldehyde | extracellular space | 1.4.3.6 | AOC1 [HGNC:80] | 10047787, 7040832
RE0827E: RE0827 | H2O + dioxygen + spermine monoaldehyde -> ammonium + hydrogen peroxide + spermine dialdehyde | extracellular space | 1.4.3.6 | AOC1 [HGNC:80] | 10047787, 7040832
RE0688X: RE0688 | dioxygen + H2O + spermine(4+) -> hydrogen peroxide + ammonium + spermine monoaldehyde | peroxisome | 1.4.3.6 | AOC1 [HGNC:80] | 10047787, 7040832
RE0827X: RE0827 | dioxygen + H2O + spermine monoaldehyde -> hydrogen peroxide + ammonium + spermine dialdehyde | peroxisome | 1.4.3.6 | AOC1 [HGNC:80] | 10047787, 7040832
RE0689E: RE0689 | H2O + dioxygen + spermidine(3+) -> ammonium + hydrogen peroxide + N-(3-aminopropyl)-4-aminobutanal | extracellular space | 1.4.3.6 | AOC1 [HGNC:80] | 10047787, 7040832
RE0690E: RE0690 | H2O + dioxygen + N-(3-aminopropyl)-4-aminobutanal -> ammonium + hydrogen peroxide + spermidine dialdehyde | extracellular space | 1.4.3.6 | AOC1 [HGNC:80] | 10047787, 7040832
RE0828E: RE0828 | H2O + dioxygen + spermidine(3+) -> ammonium + hydrogen peroxide + spermidine monoaldehyde 1 | extracellular space | 1.4.3.6 | AOC1 [HGNC:80] | 10047787, 7040832
RE3367E: RE3367 | H2O + dioxygen + spermidine monoaldehyde 1 -> ammonium + hydrogen peroxide + spermidine dialdehyde | extracellular space | 1.4.3.6 | AOC1 [HGNC:80] | 10047787, 7040832
RE1238X: RE1238 | acetyl-CoA(4-) + spermine(4+) <-> H+ + coenzyme A(4-) + N(1)-acetylsperminium(3+) | peroxisome | 2.3.1.57 | - | 10978316
RE1539X: RE1539 | dioxygen + H2O + N(1)-acetylsperminium(3+) -> hydrogen peroxide + spermidine(3+) + 3-acetamidopropanal | peroxisome | 1.5.3.11 | PAOX [HGNC:20837] | 11454677, 9359869
RE0689X: RE0689 | dioxygen + H2O + spermidine(3+) -> hydrogen peroxide + ammonium + N-(3-aminopropyl)-4-aminobutanal | peroxisome | 1.4.3.6 | AOC1 [HGNC:80] | 10047787, 7040832
RE0690X: RE0690 | dioxygen + H2O + N-(3-aminopropyl)-4-aminobutanal -> hydrogen peroxide + ammonium + spermidine dialdehyde | peroxisome | 1.4.3.6 | AOC1 [HGNC:80] | 10047787, 7040832
RE0828X: RE0828 | dioxygen + H2O + spermidine(3+) -> hydrogen peroxide + ammonium + spermidine monoaldehyde 1 | peroxisome | 1.4.3.6 | AOC1 [HGNC:80] | 10047787, 7040832
RE3367X: RE3367 | dioxygen + H2O + spermidine monoaldehyde 1 -> hydrogen peroxide + ammonium + spermidine dialdehyde | peroxisome | 1.4.3.6 | AOC1 [HGNC:80] | 10047787, 7040832
RE1538X: RE1538 | dioxygen + H2O + N(1),N(12)-diacetylsperminium(2+) -> hydrogen peroxide + N(1)-acetylspermidinium(2+) + 3-acetamidopropanal | peroxisome | 1.5.3.11 | PAOX [HGNC:20837] | 11454677, 9359869
RE1537X: RE1537 | dioxygen + H2O + N(1)-acetylspermidinium(2+) -> hydrogen peroxide + 1,4-butanediammonium + 3-acetamidopropanal | peroxisome | 1.5.3.11 | PAOX [HGNC:20837] | 11454677, 9359869
RE1539C: RE1539 | H2O + dioxygen + N(1)-acetylsperminium(3+) -> hydrogen peroxide + spermidine(3+) + 3-acetamidopropanal | cytoplasm | 1.5.3.11 | - | 11454677, 9359869
RE2040C: RE2040 | gama-L-glutamyl-L-alpha-aminobutyrate <-> 5-oxoprolinate + L-alpha-aminobutyric acid | cytoplasm | 2.3.2.4 | - | 2570694, 6150932
RE2041C: RE2041 | gama-glutamylglutathione <-> glutathionate(1-) + 5-oxoprolinate | cytoplasm | 2.3.2.4 | - | 2570694, 6150932

Genes: NAGS, ACY1, ALDH18A1, ARG1, ARG2, CKMT1B, CKMT2, CKMT1A, CKB, CKM, GAMT, GATM, OTC, ODC1, OAT, SARDH, SRM, SMS, ALDH4A1, NIT2, AOC3, AOC1, PAOX, ACY3, AQP9